Cyclaniliprole: biotransformation pathway (enviPath, EAWAG-SOIL)

Cyclaniliprole was very poorly degraded in aerobic soil with a half-life of over 400 days. The volatile radioactivity as 14CO2 accounted was very small, therefor the mineralization to CO2 remained low. The only two minor products identified as YT-1284 and NSY-27 were found in small amounts, which accounted for a maximum lower than 3% applied radioactivity at the end of the studies.